slc1a2a (ZFIN:ZDB-GENE-100422-11)
GO-CAM causal activity model. Organism: Danio rerio.

Other statements:
- slc1a2a (located in cone cell pedicle) [PMID 28612046]
- slc1a2a (located in presynapse) [PMID 28612046]